MNXR109460: R05291

Reaction: H(+) (MNXM1) + 4-methylbenzoate (MNXM3331) + O2 (MNXM735438) + NADPH (MNXM738702) = (1R,6S)-1,6-dihydroxy-4-methylcyclohexa-2,4-diene-1-carboxylate (MNXM3734) + NADP(+) (MNXM5)
Mass and charge balanced.
EC numbers: 1.14.12.-

The same reaction in each source database:
- KEGG R05291: Toluate + Oxygen + NADPH + H+ <=> cis-1,2-Dihydroxy-4-methylcyclohexa-3,5-diene-1-carboxylate + NADP+
- ModelSEED rxn03603 (R05291): NADPH + O2 + H+ + Toluate = NADP + 4-Methylcyclohexa-3,5-diene-1,2-cis-diol-1-carboxylic acid
